Cyp2E1 Activation Leading to Liver Cancer
Adverse outcome pathway 220, AOP-Wiki
OECD status: WPHA/WNT Endorsed

Abstract:
Cyp2E1 is a cytochrome P450 mono-oxygenase that bioactivates over 85 substrates, thereby creating electrophilic metabolites and oxidative stress. Substrates are low molecular weight compounds that include acetone, acetaminophen, ethanol, chloroform, carbon tetrachloride, furan and molecular oxygen. Mono-oxygenation of these substrates to their reactive metabolites, and the accompanying oxidative stress produced during metabolism, pose health risks because they lead to hepatotoxicity and, often, to liver cancer. Here we describe the AOP for the prolonged activation of Cyp2E1 (MIE) leading to liver cancer (AO). The intervening KEs are oxidative stress (KE1), hepatocytotoxicity (KE2), and sustained/persistent cellular proliferation (KE3). These events occur in the liver, which is the primary site of xenobiotic metabolism in the body. Briefly, the MIE occurs when Cyp2E1 binds a substrate. The Cyp2E1 catalytic cycle is prone to decoupling (adjacent KER1, non-adjacent KER1), which produces oxidative stress (KE1), and mono-oxidation of substrates produces reactive metabolites. Both reactive oxygen species and metabolites cause cytotoxicity (KE2). However, following injury, the liver is able to regenerate itself through an increase in cellular proliferation (KE3). Under conditions of chronic activation of Cyp2E1, excessive chronic increases in levels of reactive oxygen species and cell death, and subsequent dysregulated cellular proliferation, leads to tumour formation (AO). We evaluate the essentiality of the KEs and the biological plausibility of and empirical support for the KERs and report that most are well supported by a large body of scientific literature. Here, we’ve focused on data generated in rodent studies using the Cyp2E1 substrates carbon tetrachloride, chloroform, ethanol and furan. These compounds are all liver carcinogens, but generate negative or equivocal results in short-term genotoxicity tests. In fact, they are widely thought to cause cancer through a cytotoxicity and sustained/persistent proliferation mode of action. We expect that the data and information summarized here will be useful to scientists and regulators that are investigating chemical carcinogens that act through this mechanism. Given the importance of oxidative stress and cytotoxicity in a broad array of toxicological effects, the KE(R)s described should be broadly useful for development of other AOPs. Finally, this AOP describes an important widely acknowledged pathway to toxicity and thus should have many regulatory applications. Further development of the quantitative aspects of this AOP will enable the development of more predictive models of effects resulting from oxidative stress.

Events in order:
1. Molecular initiating event: Activation of Cyp2E1 [molecular level]
2. Key event: Increase, Oxidative Stress [molecular level]
3. Key event: Hepatocytotoxicity [cellular level]
4. Key event: Induction, persistent proliferation/sustained proliferation [cellular level]
5. Adverse outcome: Liver Cancer [organ level]

Causal links:
- Activation of Cyp2E1 leads to Increase, Oxidative Stress (adjacent, evidence high)
- Increase, Oxidative Stress leads to Hepatocytotoxicity (adjacent, evidence high)
- Hepatocytotoxicity leads to Induction, persistent proliferation/sustained proliferation (adjacent, evidence high)
- Activation of Cyp2E1 leads to Hepatocytotoxicity (non-adjacent, evidence high)
- Increase, Oxidative Stress leads to Liver Cancer (non-adjacent, evidence moderate)
- Hepatocytotoxicity leads to Liver Cancer (non-adjacent, evidence moderate)
- Induction, persistent proliferation/sustained proliferation leads to Liver Cancer (non-adjacent, evidence moderate)

Prototypical stressors: >85 known Cyp2E1 substrates

Taxa (evidence): rodents (high), Homo sapiens (moderate)
Life stages: All life stages
Sex: Mixed (high)

Background:
The subject of this AOP is xenobiotic metabolism by Cyp2E1 (MIE) during prolonged exposures, leading to liver cancer (AO). The intervening KEs are chronic oxidative stress, cytotoxicity, and regenerative proliferation. The setting for these events is the liver, which is the body’s primary venue for chemical detoxification.
Xenobiotic metabolism typically occurs in three phases: (I) the chemical substrate is enzymatically bio-activated to its primary metabolite; (II) the metabolite(s) produced is (are) made less reactive through conjugation; and (III) the modified chemical(s) is (are) excreted. Cyp2E1 is a phase I P450 monooxygenase that bio-activates its substrates through the addition of an oxygen, thereby producing an electrophilic metabolite. Acting as an electrophile following metabolic activation is a key characteristic of a carcinogen (Smith, et al. 2015). While this reactive species often undergoes conjugation (phase II metabolism), sometimes it will react with cellular nucleophiles (e.g., proteins or DNA), which results in formation of adducts that produce cytotoxicity in extreme cases. Another feature of Cyp2E1 is that its catalytic cycle is prone to uncoupling, which leads to the production of reactive oxygen species (ROS). ROS are an important source of cytotoxicity (e.g., via lipid peroxidation) and are a source of oxidative lesions to DNA (which may be a source of cancer-causing mutations) (Caro and Cederbaum 2004). Redox-sensitive proteins are modified by oxidation; importantly, changes in gene expression are carried out by the redox-sensitive transcription factor Nrf2. Nrf2 increases the expression of genes that encode cyto-protective products, such as anti-oxidants and phase II conjugating enzymes (Furfaro, et al. 2016, Ma and He 2012, Sporn and Liby 2012, Tkachev, et al. 2011). At the same time, dying cells release pro-inflammatory signals and, together, these signals encourage regenerative proliferation of hepatocytes (Brenner, et al. 2013, Luedde, et al. 2014). However, when chronically activated, these molecular signals can produce dysregulated cellular proliferation in which the cytoprotective cellular mechanisms that are intended to promote tissue repair instead may lead to pre-malignant and malignant lesions.
This AOP explores these mechanisms in greater detail. Because exposure to Cyp2E1substrates is relatively common, this AOP will be an important tool for understanding the adverse health impacts of these potentially harmful substances. Cyp2E1 is well studied and is involved in the metabolism of a large number of substrates (Lieber 1997, Tanaka, et al. 2000), so it is impossible to summarize all of the evidence. Therefore, we report illustrative studies that support each KE and KER. In addition, because no single study has looked at each key event, supporting evidence is gathered from many studies that have used a variety of in vitro and in vivo systems, as well as a collection of Cyp2E1 substrates. We focus on evidence gathered from: furan (a group 2B carcinogen), ethanol (group 1), chloroform (group 2B), and carbon tetrachloride (group 2B). These compounds are established Cyp2E1 substrates that are known to be rodent carcinogens and are (group 1) or are suspected (group 2B) human carcinogens based on their International Agency for Research on Carcinogens (IARC) evaluations.

Evidence for chemical initiation (Activation of Cyp2E1):
A variety of substrates have been described (Lieber 1997, Tanaka, et al. 2000). There are >85 known Cyp2E1 substrates. They are low molecular weight compounds, including: molecular oxygen, acetone (Bondoc, et al. 1999), acetaminophen (Lee, et al. 1996, Zaher, et al. 1998), carbon tetrachloride (Wong, et al. 1998), pyrazole, vinyl chloride, furan, chloroform, ethanol (Bardag-Gorce, et al. 2000), benzene (Powley and Carlson 2001), acrylonitrile (El Hadri, et al. 2005), trichloroethylene (Kim and Ghanayem 2006), aniline, N-nitrosodimethylamine, N-nitrosodiethylamine, diethylnitrosamine, thioacetamide (Chilakapati, et al. 2007), urethane (Hoffler, et al. 2003, Hoffler and Ghanayem 2005), and toluene.

Regulatory relevance (Liver Cancer):
Any cancer endpoint is considered to be adverse from a regulatory perspective. Substances causing cancer are regulated such that the general population is not exposed to levels that exceed the carcinogenic dose. The standard assay for carcinogens is the two-year rodent bioassay, which is conducted by the National Toxicology Program in the U.S.A. (https://ntp.niehs.nih.gov/). The International Agency on Research on Cancer (IARC; https://www.iarc.fr/) categorizes substances based on available evidence pointing to their ability to cause cancer in humans and/or animals.

Overall assessment:
Biological plausibility:
Biological plausibility is based on fundamental understanding of the structural or functional relationship between the key events in the normal biological state. In general, there is high biological plausibility and coherence for the direct and (some of) the indirect relationships in this AOP. It is established that Cyp2E1 is stabilized upon substrate binding and generates ROS during metabolism. The link between ROS-induced lipid and DNA damage has been carefully mapped out, with a broad understanding of the spectrum of damage induced by ROS in a cell, and the signalling cascades induced that lead to cell death. There is extensive understanding that the liver regenerates following injury and cytotoxicity. Chronic toxicity would cause the liver to be undergoing increased cellular proliferation over a prolonged period of time in this tissue that, under normal circumstances, would have a relatively low mitotic index. There is a strong association, with some defined intervening steps, between liver regeneration and the probability of developing hepatocellular carcinoma, which is likely due to increased probability of incurring cancer-driver mutations with more DNA replication [e.g., tissues undergoing more cellular division have higher incidences of cancer (Tomasetti and Vogelstein 2015, Wu, et al. 2016)]. Moreover, chronic inflammation caused by increased and sustained levels of hepatotoxicity also contributes to increased probability of developing hepatocellular carcinoma. It is important to emphasize that the adverse effects observed are the product of chronic activation of Cyp2E1, which leads to sustained production of ROS, cytotoxicity and regenerative proliferation. A case study of this mode of action is presented in Meek et al (2003) using chloroform as an example. The case study describes ‘sustained cytotoxicity and regenerative cell proliferation’ as key events for a range of animal tumors, including for chloroform leading to liver tumours in mice. Thus, the overall biological plausibility for this AOP, especially in rodent models, is strong.
Time- and dose-response concordance:
Time- and dose-response concordance evaluation considers the available empirical data to determine if upstream events occur before downstream, and at lower or the same doses. A major assumption is that all KEs can be measured with equal precision and sensitivity. Overall, there is an extensive database of studies on Cyp2E1 substrates (furan, carbon tetrachloride, ethanol, etc.) that supports that the events occur in the correct order temporally, and that the upstream events occur at lower doses than the downstream events. Within each of the KERs, the example of furan is mapped out in detail, demonstrating the ability to measure increased levels of ROS and hepatotoxicity at lower doses than those causes liver regeneration and cancer.
Essentiality:
Essentiality refers to evidence that supports the idea that if a given KE is blocked or prevented, the downstream events in the sequence represented in the AOP will not occur (unless impacted by another pathway sharing those events). In this AOP, there is strong evidence of essentiality of activation of Cyp2E1, with knock-out studies demonstrating that the downstream key events do not occur in the absence of this. For example, hydrogen peroxide production and lipid peroxidation are blocked in rat microsomes following inhibition of Cyp2E1 with anti-Cyp2E1 IgG (Ekstrom and Ingelman-Sundberg 1989). Cyp2E1 over-expressing HepG2-E47 cells have higher baseline levels of oxidative stress than wildtype HepG2 cells that do not express Cyp2E1. Moreover, ethanol-dependent lipid peroxidation can be prevented by treatment with Cyp2E1 inhibitors/antioxidants in Cyp2E1 over-expressing human HepG2 cells (Wu and Cederbaum 2005). Cyp2E1-null mice exposed to chloroform do not present with either hepatotoxicity or regenerative proliferation (Constan, et al. 1999). Chloroform-dependent hepatotoxicity and regenerative proliferation do not occur in Cyp2E1-null mice (Constan, et al. 1999). Blocking Cyp2E1 gene transcription (using the drug Bortezomib) blocks acetaminophen-, carbon tetrachloride-, and thioacetamide-dependent hepatotoxicity in a dose and time dependent manner (Park, et al. 2016).
Treatment with anti-oxidants to reduce oxidative stress reduces cytotoxicity and removal of antioxidants has the opposite effect. Key evidence to support the link between oxidative stress and cell death involves glutathione levels. Severity of cytotoxicity and levels of glutathione are inversely related (Smith, et al. 1979). Cyp2E1 over-expressing HepG2-E47 cells have higher baseline levels of oxidative stress than wildtype HepG2 cells that do not express Cyp2E1. For example, increasing cellular ROS through the depletion of thioredoxin or glutathione, or the addition of pro-oxidants in Cyp2E1-over-expressing E47 cells results in cell death (Cederbaum, et al. 2012, Yang, et al. 2011)(Wu and Cederbaum 2008). Ethanol-dependent hepatotoxicity in rats can be prevented by treatment with L-2-oxothiazolidine-4-carboxylic acid (OTC, a cysteine prodrug that maintains glutathione levels and thus reduces ROS) (Iimuro, et al. 2000). Ethanol-dependent lipid peroxidation can be prevented by treatment with antioxidants antioxidants in CYP2E1 over-expressing human HepG2 cells (Wu and Cederbaum 2005). Non-induced or phenobarbital-induced, glutathione-depleted mice treated with 0.5 ml/kg carbon tetrachloride exhibited increases in liver lipid peroxidation and significant elevation of liver-specific serum enzyme activities (Younes and Siegers 1985). In mice, pre-treatment with the iron-chelating agent desferrioxamine (DFO) suppressed lipid peroxidation and inhibited hepatotoxicity; whereas, depletion of glutathione exacerbated it (Younes and Siegers 1985). Primary rat hepatocytes exhibit a dose-dependent increase in thiobarbituric acid reactive substances (TBARS) and increased cytotoxicity following exposure to fumonisin B1 (FB1) (Abel and Gelderblom 1998). However, addition of the antioxidant alpha-tocopherol significantly decreases cytotoxicity and decreases TBARS to basal levels, supporting the essentiality of lipid peroxidation. Carbon tetrachloride is converted by Cyp2E1 to the trichloromethyl radical, which reacts with oxygen to form the trichloromethyl peroxy radical. The latter initiates lipid peroxidation, which is the main cause of carbon tetrachloride-dependent cytotoxicity (Kadiiska, et al. 2005, Manibusan, et al. 2007, Weber, et al. 2003). Lipid peroxidation has been shown to occur before liver injury and necrosis in rats (Hartley, et al. 1999). Inhibition of lipid peroxidation (using desferrioxamine, an iron chelator) prevents the associated hepatotoxicity; whereas, depletion of glutathione exacerbates it in mice (Younes and Siegers 1985). Another study that tested both carbon tetrachloride and chloroform found that cytotoxicity only occurred at doses at which glutathione was depleted in human HepG2 cells (Beddowes, et al. 2003). Male Wistar rats exposed for one month to 35% ethanol had abasic sites, Ogg1-sensitive sites, and increased expression of BER genes in liver DNA; this ROS-dependent DNA damage occurs at earlier time points than the corresponding carcinogenesis. Importantly, when this experiment was repeated in wild type, humanized Cyp2E1 (hCyp2E1), and Cyp2E1-null mice, wild type and hCyp2E1 mice had similar responses to ethanol: increased Cyp2E1 protein levels, increased expression of BER genes, and an increase in abasic sites; whereas, Cyp2E1-null mice had no oxidative or DNA damage phenotype (Bradford, et al. 2005).
Cytototoxicity is known (and needs) to occur before regenerative proliferation. Molecular signals that are released from dying cells trigger regenerative proliferation of existing cells. AP-1 (particularly the c-Jun monomer) and NF-kappaB are important transcription factors for this signaling pathway. Both are up-regulated following partial hepatectomy and are required for hepatic regeneration. Rodents lacking either of these transcription factors display impaired liver regeneration, often leading to death (Behrens, et al. 2002, Schrum, et al. 2000). C-Jun and NF-kappaB have also been shown to be required for normal liver development and loss of function in either molecule is embryonic lethal due to impaired liver development (Hilberg, et al. 1993, Jochum, et al. 2001, Rudolph, et al. 2000).
Wild type and humanized Cype2E1 knock-in mice have dose-dependent increases in Cyp2E1 protein and activity levels when exposed to ethanol, whereas Cyp2E1 knock-out mice do not. Further, the humanized mice show the largest increases in necrosis, inflammation, Aspartate-aminotransferase (AST), Alanine-aminotransferase (ALT) and TBARS, and the largest decrease in glutathione (GSH) levels of all three groups (Lu, et al. 2010).
Uncertainties, inconsistencies, and data gaps:
The current major uncertainty in this AOP is the mechanistic link between liver regeneration and cancer. There are also agents that are substrates of Cyp2E1 that do not cause liver cancer. For example, acetaminophen is a Cyp2E1 substrate that does not cause cancer (IARC group 3). However, it is a very strong hepatocytotoxicant and oxidant (Hinson, et al. 2010). The extreme cytotoxicity caused by high levels of acetaminophen leads to liver failure and death, which preclude liver regeneration or tumour development. In addition, Cyp2E1 is not uniquely responsible for producing ROS and inflammation in the liver. There are other well-known modes of action that can also produce these effects that may be occurring in parallel with this AOP. For example, ROS production was shown to be driven by inflammatory cytokines (as opposed to Cyp2E1) in non-alcoholic fatty liver disease (NAFLD) and non-alcoholic steatohepatitis (NASH). In this case, hepatocellular carcinoma was driven by the production of carcinogenic exocyclic etheno-DNA adducts (Linhart et al., 2015).

Domain of applicability:
This AOP is relevant to animals exposed chronically to chemicals that activate Cyp2E1. Thus, it is relevant during development and through to adulthood. In addition, cancer induced by chemicals thought to operate via this pathway affect both sexes. Studies to support it were conducted primarily in mouse, rat, rabbit, hamster, and immortalized human hepatoma cells.
While this AOP appears to be relevant in both sexes (the Moser et al. 2009 was done in female mice and the NTP 1993 cancer bioassay was done in both genders), a recent study has suggested that male mice might be more sensitive to the Cyp2E1-dependent oxidative stress causing cancer mode of action (Wang, et al. 2015). The ability of estrogen to inhibit IL-6 has been identified as an important factor (Naugler, et al. 2007). Gender differences in furan-dependent gene expression were also reported in furan-exposed rats (Dong, et al. 2015).
The evidence for this AOP is primarily derived from rodent models. Human cells in culture were also used in some investigations, demonstrating a link between ROS, cytotoxicity and genotoxicity. Humanized Cyp2E1 (hCyp2E1) mice have been used to demonstrate relevance to humans for progression from MIE and oxidative stress (Bradford, et al. 2005). There is an association between ROS and liver cancer in humans (Poungpairoj, et al. 2015, Wang, et al. 2016a). A variety of lines of evidence support the relationship between oxidative stress with the development and progression of hepatocellular carcinoma. For example, reduced superoxide dismutase 2 (an antioxidant gene) mRNA and protein expression is associated with mortality of hepatocellular carcinoma patients in a mutant p53-dependent manner (Wang, et al. 2016a). This decrease in expression is accompanied by decreased copy number of the gene in tumours, supporting a genetic basis for the molecular phenotype. Plasma protein carbonyl content (biomarker of oxidative stress) is significantly higher, whereas plasma Total Antioxidant Capacity (TAC) biomarker of antioxidant capacity) is significantly lower in Hepatocellular Carcinoma (HCC) patients than healthy controls (Poungpairoj, et al. 2015).

Essentiality of the key events:
Studies in Cyp2E1 knockout mice include: carbon tetrachloride (Wong, et al. 1998), acetone (Bondoc, et al. 1999), benzene (Powley and Carlson 2001), thioacetamide (Chilakapati, et al. 2007), trichloroethylene (Kim and Ghanayem 2006), acrylonitrile (El Hadri, et al. 2005), urethane (Hoffler, et al. 2003, Hoffler and Ghanayem 2005), acetaminophen (Lee, et al. 1996, Zaher, et al. 1998), and ethanol (Bardag-Gorce, et al. 2000).
Cyp2E1 constitutive activation and inhibition in Sprague-Dawley rat liver in the context of diethylnitrosamine-induced hepatocarcinogenesis (DEN) exposure is described by Gao et al. (2018a, 2018b).
The effects of ethanol exposure on the liver are well studied. The role of chronic alcohol exposure leading to inflammation, oxidative stress and DNA damage, and cancer is reviewed by Song et al. (2019). The role of Cyp2E1 in ethanol metabolism leading to the production of ROS, which contribute to carcinogenesis, is explored in Seitz and Mueller (2019). The associated etheno DNA adducts are described in Mueller et al. (2018) and Peccerella et al. (2018).

Weight of evidence:
Extent of Biological Plausibility of each KER
Defining question: Is there a mechanistic (e.g., structural or functional) relationship between KE-up and KE-down consistent with established biological knowledge?
Strong: Extensive understanding of the KER based on extensive previous documentation and broad acceptance (e.g., mutations leads to tumours); Established mechanistic basis | Moderate: The KER is plausible based on analogy to accepted biological relationships, but scientific understanding is not completely established | Weak: there is empirical support for a statistical association between KEs, but the structural or functional relationship between them is not understood.
Table 1: Support for biological plausibility of KERs
Adjacent KER1 | MIE-->KE1: Activation of Cyp2E1 leading to oxidative stress | Level of Support: Strong Mechanism: It is well known that uncoupling of Cyp2E1 catalytic cycle results in the release of harmful reactive oxygen species in the cell.
Adjacent KER2 | KE1-->KE2: Oxidative stress leading to cytotoxicity | Level of Support: Strong. Mechanism: Cellular oxidative damage, especially by lipid peroxidation, leads to cell death. The mechanisms linking these events are well defined.
Adjacent KER3 | KE2-->KE3: Hepatotoxicity leading to sustained cellular proliferation | Level of Support: Strong. Mechanism: It is well establised that liver cells will proliferate to replace dead cells following chemical or surgical injury.
Non-adjacent KER1 | MIE-->KE2: Activation of Cyp2E1 leading to hepatotoxicity | Level of Support: Strong. Mechanism: Metabolite-dependent toxicity is a well known side-effect of cytochrome P450 mono-oxygenase metabolism of xenobiotics in the liver.
Non-adjacent KER2 | KE1-->AO: Oxidative stress leading to liver cancer | Level of Support: Moderate. Mechanism: ROS-dependent DNA damage causing harmful mutations is known to occur. It is also well known that DNA mutations can lead to cancer. However, the mechanism by which the specific mutations generated in this context promote malignant transformation is incompletely understood.
Non-adjacent KER3 | KE2-->AO: Hepatotoxicity leading to liver cancer | Level of Support: Moderate. Mechanism: Cell death by necrosis and necroptosis produces damage-associated molecular patterns (DAMPs) that trigger inflammation. Inflammation is widely considered to be an important risk factor that sets the stage for malignant transformation; however, mechanistically, it is unclear how it does so.
Non-adjacent KER4 | KE3-->AO: Sustained cellular proliferation leading to liver cancer | Level of Support: Strong. Mechanism: Highly dividing cells are at greater risk of obtaining and fixing a mutation. If appropriately placed in the genome, such a mutation can facilitate the malignant transformation of the cell.
Extent of Support for the Essentiality of each KE
Defining question: Are downstream KEs and/or the AO prevented is an upstream KE is blocked?
Strong: Direct evidence from specifically designed experimental studies illustrating essentiality for at least one of the important KEs (e.g., stop/reversibility studies, antagonism, knock out models, etc.) | Moderate: Indirect evidence that sufficient modification of an expected modulating factor attenuates or augments a KE (e.g., augmentation of proliferative response (KEup) leading to increase in KEdown or AO). | Weak: No or contradictory experimental evidence of the essentiality of any of the KEs.
Table 2: Support for essentiality of KEs.
MIE: Activation of Cyp2E1. Strong. | Refs.
MIE-->KE1: Hydrogen peroxide production and lipid peroxidation are blocked in rat microsomes following inhibition of Cyp2E1 with an anti-Cyp2E1 antibody. | (Ekstrom and Ingelman-Sundberg 1989)
MIE-->KE1,KE2,KE3 (furan): ROS increase following furan exposure, which can be inhibited in a dose-dependent way by apigenin (a secondary plant pigment). Mouse lymphoma cells can tolerate exposure to furan at extremely high doses (up to 3100 uM) without experiencing cytotoxicity; however, cells experiences 50% mortality at much lower concentrations (50 uM) of furan’s primary metabolite, BDA. Therefore, cytotoxicity observed following exposure to furan is caused by BDA (not furan), which is produced by Cyp2E1. In addition, in vivo hepatotoxicity and cellular proliferation following furan exposure can be prevented by treatment with a cytochrome P450 inhibitor (ABT). | (Fransson-Steen, et al. 1997, Kellert, et al. 2008, Wang, et al. 2014)
MIE-->KE1, KE2 (carbon tetrachloride): Cytotoxicity and lipid peroxidation are prevented in rats and mice by pre-treatment with cytochrome P450 inhibitors (colchicine or SKF-525A). Cytotoxicity is exacerbated in cell lines that over-express Cyp2E1. Wild-type mice exposed to carbon tetrachloride experience increases in hepatotoxicity and associated liver pathologies; these do not occur in Cyp2E1-null mice. | (Bechtold, et al. 1982, Letteron, et al. 1990, Martinez, et al. 1995, Mourelle, et al. 1989, Takahashi, et al. 2002)
MIE-->KE2, KE3 (chloroform): Cyp2E1-null mice do not experience chloroform-dependent hepatotoxicity or subsequent increases in cellular proliferation. | (Constan, et al. 1999)
KE1: Oxidative stress. Strong. |
KE1-->KE2 (carbon tetrachloride): Treatment of mice with an anti-oxidant (silymarin) prevents lipid peroxidation. Depletion of glutathione (by dithyl maleate, DEM) leads to an increase in lipid peroxidation in carbon tetrachloride fed rats. | (Bechtold, et al. 1982, Letteron, et al. 1990)
KE1-->KE2, AO (ethanol): Levels of glutathione, ROS and lipid peroxidation are higher in HepG2 cells that stably over-express Cyp2E1 compared to wild-type HepG2 cells (that do not express Cyp2E1); glutathione depletion using buthionine sulfoximine (BSO), thioredoxin knock-down, or ethanol exposure in E47 cells results in elevated cytotoxicity, which does not occur in wild-type HepG2 cells. Apoptotic phenotype in ethanol treated HepG2-Cyp2E1 cells can be rescued by treatment with 4-MP (a cyp2e1 inhibitor), trolox (an antioxidant), or a caspase inhibitor. Rats exposed to ethanol present with time-dependent increases in cytotoxicity and inflammation, which can be blocked by treatment with OTC (a compound that sustains glutathione levels). Wild type and hCyp2E1 mice present with oxidative DNA adducts, which do not occur in Cyp2E1-null mice. | (Bradford, et al. 2005, Iimuro, et al. 2000, Wu and Cederbaum 1996, Yang, et al. 2011)
KE1-->KE2 (chloroform): A study in rats showed that cytotoxicity only occurs at doses that are sufficient to deplete glutathione. | (Beddowes, et al. 2003)
KE2: Hepatotoxicity |
Weak. We are not aware of any experiments that have specifically blocked cytotoxicity following chemical exposure. |
KE3: Sustained or persistent proliferation |
Moderate. It is well understood that cellular proliferation is a precursor to cancer; however, a better understanding of the molecular signals involved is required to experimentally demonstrate this using knock-down or knock-out models. |
Rodents lacking AP-1 or NF-kappaB display impaired liver regeneration, often leading to death. In TNF receptor type 1 knockout mice and JNK-1 knockout mice, cellular proliferation was impaired, accompanying by decreased liver carcinogenesis (Knight et al., 2000; Hui et al., 2008). In the JNK-1 knockout mice, genetic inactivation of p21 restored hepatocyte proliferation and also liver carcinogenesis (Hui et al. 2008). Conversely, there is evidence suggesting that sustained proliferation is not the only mechanism by which prenoplstic cells gain selective growth advantage in ther liver; for example, inhibition of cell loss/cell growth can also contribute to altered homeostasis (e.g., Melnick and Huff (1993)). | (Behrens, et al. 2002, Schrum, et al. 2000) (Knight et al., 2000; Hui et al., 2008; Melnick and Huff, 1993).
Extent of Empirical Support for each KER
Defining question 1: Does the empirical evidence support that a change in KE-up leads to an appropriate change in KE-down? Does KE-up occur at a lower dose and earlier time-point than KE-down? Is the incidence of KE-up > than KE-down?
Defining question 2: Are there inconsistencies in the empirical support across taxa, species, and stressors that don’t align with the expected pattern for hypothesized AOP?
Strong: multiple studies showing dependent change in both events following exposure to a wide range of specific stressors (extensive evidence for temporal, dose-response, and incidence concordance) and or few critical data gaps or conflicting data | Moderate: Demonstrated dependent change in both events following exposure to a small number of specific stressors and some evidence inconsistent with expected pattern that can be explained by factors such as experimental design, technical considerations, differences among labs, etc. | Weak: limited or no studies reporting dependent change in both events following exposure to a specific stressor (ie, endpoints never measured in the same study or not at all); and/or significant inconsistencies in empirical support across taxa and species that don’t align with expected pattern for hypothesized AOP
Table 3: Empirical support for KERs.
Adjacent KER1 | MIE-->KE1: Activation of Cyp2E1 leading to oxidative stress | Level of Support: Strong. Defining question 1: There is extensive evidence in hepatic cell lines and rodent models that demonstrates that when Cyp2E1 is active there is an increase in oxidative stress, particularly lipid peroxidation. The doses at which the effects are measured are concordant. Further, when Cyp2E1 substrate is present, Cyp2E1 protein levels increase. Defining question 2: There are no contradictions to the proposed KER in the literature.
Adjacent KER2 | KE1-->KE2: Oxidative stress leading to hepatotoxicity | Level of Support: Strong. Defining question 1: It is clear that oxidative stress and cytotoxicity are downstream of Cyp2E1 activation (occur later and at higher doses). It is also known that oxidative stress is harmful to cells and, in extreme cases, causes loss of cell viability. Defining question 2: There are no contradictions to the proposed KER in the literature.
Adjacent KER3 | KE2-->KE3: Hepatotoxicity leading to cellular proliferation | Level of Support: Strong. Defining question 1: That hepatotoxicity leads to cellular proliferation has been demonstrated for a number of liver toxicants (as well as surgical resection of the liver). Increased regenerative proliferation occurs following toxicity, and at higher doses than the cytotoxicity. Defining question 2: We are not aware of any instance in which an injured liver (that is genetically normal) will not regenerate itself.
Non-adjacent KER1 | MIE-->KE2: Activation of Cyp2E1 leading to hepatotoxicity | Level of Support: Strong. Defining question 1: There is a large amount of published data that demonstrate the cytotoxic effects of Cyp2E1 substrates following metabolic activation. Defining question 2: While the prevailing opinion in the literature is that the toxicity of these metabolites is the result of non-genotoxic mechanisms, there are studies that argue in favour of direct genotoxic effects. It is widely thought that any observed genotoxicity is actually ‘indirect’ and is the product of oxidative stress.
Non-adjacent KER2 | KE1-->AO: Oxidative stress leading to liver cancer | Level of Support: Weak. Defining question 1: Carcinogens that cause cancer by ‘cytotoxicity and regenerative proliferation’ are generally accepted to be indirectly genotoxic. The most realistic source of indirect genotoxicity for these compounds are reactive oxygen species. Defining question 2: An alternative mechanism—that is not mutually exclusive to the ‘defining question 1’—is that the transcriptional actions of chronic Nrf2 activation provide a molecular environment that promotes malignant transformation.
Non-adjacent KER3 | KE2-->AO: Cytotoxicity leading to liver cancer | Level of Support: Moderate. Defining question 1: Published studies support the idea that inflammation (caused by cellular necrosis and necroptosis) proceeds and somehow facilitates malignant transformation. Defining question 2: >That inflammation precedes liver cancer appears to be consistent across studies. The contradictory nature of NF-kappaB’s role in carcinogenesis remains under active investigation. >This relationship appears to be valid for toxicants that produce moderate levels of cytotoxicity. Acetaminophen is a Cyp2E1 substrate that produces extremely high levels of hepatotoxicity. Acetaminophen does not cause liver cancer because death by liver failure occurs before cancer can develop.
Non-adjacent KER4 | KE3-->AO: Sustained or persistent cellular proliferation leading to liver cancer | Level of Support: Moderate Defining question 1: There is extensive evdience that an increase in cellular proliferation precedes tumour formation. Defining question 2: Not all cases of increased cellular proliferation produce tumours (some simply regenerate the liver to its healthy form). Therefore, it is evident that malignant transformation is accompanied by perturbations in cellular signaling that ultimately impair tissue homeostasis and normal regenerative processes.

Quantitative considerations:
Degree of Quantitative Understanding of each KER
Dose-response, temporal and incidence concordance for furan in mouse (unless otherwise specified).
| MIE | KE1 | KE2 | KE3 | AO
Dose (mkd) | | | | |
In vitro | Studies in mouse, rat and human hepatocytes d,e | | | |
0.5 | | | - (3 weeks) a | - (3 weeks) a |
1 | | | + (3 weeks) a | - (3 weeks) a | - (2 years) a
2 | | | + (3 weeks) a | - (3 weeks) a | - (2 years) a
4 | | + (4 days) g (rat) | ++ (3 weeks) a | - (3 weeks) a | + (2 years) a
8 | | ++ (4 days) g (rat) --------- + (7 days) c | +++ (3 weeks) a | + (3 weeks) a ------------ +++ (2 years) b | ++ b +++ a (2 years)
12 | | ++ (4 days) g (rat) | | |
15 | | ++ (4 days) g (rat; 16 mkd) | + (90 days) b ----- +++ (2 years) b | - (90 days) b ----- +++ (2 years) b | +++ (2 years) b
30 | ++ (8hr, 1day) f (rat) | ++ (8hr) f (rat) | +++ (90 days) b | ++ (90 days) b |
60 | | | +++ (90 days) b | +++ (90 days) b |
Studies: a (Moser, et al. 2009); b (NTP 1993); c (Wang, et al. 2014); d (Kedderis, et al. 1993); e (Kedderis and Held 1996); f (Hickling, et al. 2010); g (Ding, et al. 2012).

Potential applications:
The events described in this AOP will be useful to scientists and regulators who are interested in non- or indirectly genotoxic compounds that cause liver cancer through the cytotoxicity and sustained/persistent cellular proliferation mode of action. This group of compounds is challenging to assess because they produce negative or equivocal results in short-term genotoxicity tests, which are typically used as a first-pass screen for carcinogenicity. Therefore, this AOP that describes sets of assays that can be used to determine if compound acts via this mode of action and evaluate the weight of evidence. HCC has been used as an adverse endpoint in many hazard assessments that can be used as input to risk management decisions. The U.S. EPA Integrated Risk Information System (IRIS database) contains 111 instances wherein HCC has been considered in hazard assessment of environmental contaminants. For example, HCC in rats formed part of the weight of evidence in categorizing polychlorinated biphenyls as probable human carcinogens. These tumours, combined with other liver tumours, also formed the basis for quantitative dose-response assessment for cancer induced by polychlorinated biphenyls by the oral route (USEPA, 2014).

References:
Abel, S., Gelderblom, W.C., 1998. Oxidative damage and fumonisin B1-induced toxicity in primary rat hepatocytes and rat liver in vivo. Toxicology 131, 121-131.
Bardag-Gorce, F., Yuan, Q.X., Li, J., French, B.A., Fang, C., Ingelman-Sundberg, M., French, S.W., 2000. The effect of ethanol-induced cytochrome p4502E1 on the inhibition of proteasome activity by alcohol. Biochem. Biophys. Res. Commun. 279, 23-29.
Bechtold, M.M., Gee, D.L., Bruenner, U., Tappel, A.L., 1982. Carbon tetrachloride-mediated expiration of pentane and chloroform by the intact rat: the effects of pretreatment with diethyl maleate, SKF-525A and phenobarbital. Toxicol. Lett. 11, 165-171.
Beddowes, E.J., Faux, S.P., Chipman, J.K., 2003. Chloroform, carbon tetrachloride and glutathione depletion induce secondary genotoxicity in liver cells via oxidative stress. Toxicology 187, 101-115.
Behrens, A., Sibilia, M., David, J.P., Möhle-Steinlein, U., Tronche, F., Schütz, G., Wagner, E.F., 2002. Impaired postnatal hepatocyte proliferation and liver regeneration in mice lacking c-jun in the liver. EMBO J. 21, 1782-1790.
Bondoc, F.Y., Bao, Z., Hu, W.Y., Gonzalez, F.J., Wang, Y., Yang, C.S., Hong, J.Y., 1999. Acetone catabolism by cytochrome P450 2E1: studies with CYP2E1-null mice. Biochem. Pharmacol. 58, 461-463.
Bradford, B.U., Kono, H., Isayama, F., Kosyk, O., Wheeler, M.D., Akiyama, T.E., Bleye, L., Krausz, K.W., Gonzalez, F.J., Koop, D.R., Rusyn, I., 2005. Cytochrome P450 CYP2E1, but not nicotinamide adenine dinucleotide phosphate oxidase, is required for ethanol-induced oxidative DNA damage in rodent liver. Hepatology 41, 336-344.
Brenner, C., Galluzzi, L., Kepp, O., Kroemer, G., 2013. Decoding cell death signals in liver inflammation. J. Hepatol. 59, 583-594.
Caro, A.A., Cederbaum, A.I., 2004. Oxidative stress, toxicology, and pharmacology of CYP2E1. Annu. Rev. Pharmacol. Toxicol. 44, 27-42.
Cederbaum, A.I., Yang, L., Wang, X., Wu, D., 2012. CYP2E1 Sensitizes the Liver to LPS- and TNF alpha-Induced Toxicity via Elevated Oxidative and Nitrosative Stress and Activation of ASK-1 and JNK Mitogen-Activated Kinases. Int. J. Hepatol. 2012, 582790.
Chilakapati, J., Korrapati, M.C., Shankar, K., Hill, R.A., Warbritton, A., Latendresse, J.R., Mehendale, H.M., 2007. Role of CYP2E1 and saturation kinetics in the bioactivation of thioacetamide: Effects of diet restriction and phenobarbital. Toxicol. Appl. Pharmacol. 219, 72-84.
Constan, A.A., Sprankle, C.S., Peters, J.M., Kedderis, G.L., Everitt, J.I., Wong, B.A., Gonzalez, F.L., Butterworth, B.E., 1999. Metabolism of chloroform by cytochrome P450 2E1 is required for induction of toxicity in the liver, kidney, and nose of male mice. Toxicol. Appl. Pharmacol. 160, 120-126.
Ding, W., Petibone, D.M., Latendresse, J.R., Pearce, M.G., Muskhelishvili, L., White, G.A., Chang, C.-., Mittelstaedt, R.A., Shaddock, J.G., McDaniel, L.P., Doerge, D.R., Morris, S.M., Bishop, M.E., Manjanatha, M.G., Aidoo, A., Heflich, R.H., 2012. In vivo genotoxicity of furan in F344 rats at cancer bioassay doses. Toxicol. Appl. Pharmacol. 261, 164-171.
Dong, H., Gill, S., Curran, I.H., Williams, A., Kuo, B., Wade, M.G., Yauk, C.L., 2015. Toxicogenomic assessment of liver responses following subchronic exposure to furan in Fischer F344 rats. Arch. Toxicol.
Ekstrom, G., Ingelman-Sundberg, M., 1989. Rat liver microsomal NADPH-supported oxidase activity and lipid peroxidation dependent on ethanol-inducible cytochrome P-450 (P-450IIE1). Biochem. Pharmacol. 38, 1313-1319.
El Hadri, L., Chanas, B., Ghanayem, B.I., 2005. Comparative metabolism of methacrylonitrile and acrylonitrile to cyanide using cytochrome P4502E1 and microsomal epoxide hydrolase-null mice. Toxicol. Appl. Pharmacol. 205, 116-125.
Fransson-Steen, R., Goldsworthy, T.L., Kedderis, G.L., Maronpot, R.R., 1997. Furan-induced liver cell proliferation and apoptosis in female B6C3F1 mice. Toxicology 118, 195-204.
Furfaro, A.L., Traverso, N., Domenicotti, C., Piras, S., Moretta, L., Marinari, U.M., Pronzato, M.A., Nitti, M., 2016. The Nrf2/HO-1 Axis in Cancer Cell Growth and Chemoresistance. Oxid Med. Cell. Longev 2016, 1958174.
Gao J, Wang Z, Wang GJ, Zhang HX, Gao N, Wang J, Wang CE, Chang Z, Fang Y, Zhang YF, Zhou J, Jin H, Qiao HL. 2018a. Higher CYP2E1 Activity Correlates with Hepatocarcinogenesis Induced by Diethylnitrosamine. J Pharmacol Exp Ther. 365(2):398-407.
Gao J, Wang Z, Wang GJ, Gao N, Li J, Zhang YF, Zhou J, Zhang HX, Wen Q, Jin H, Qiao HL. 2018b. Hepatofibrosis to hepatocarcinogenesis: Higher cytochrome P450 2E1 activity is a potential risk factor. Mol Carcinog. 57(10):1371-1382.
Hartley, D.P., Kolaja, K.L., Reichard, J., Petersen, D.R., 1999. 4-Hydroxynonenal and malondialdehyde hepatic protein adducts in rats treated with carbon tetrachloride: immunochemical detection and lobular localization. Toxicol. Appl. Pharmacol. 161, 23-33.
Hickling, K.C., Hitchcock, J.M., Oreffo, V., Mally, A., Hammond, T.G., Evans, J.G., Chipman, J.K., 2010. Evidence of oxidative stress and associated DNA damage, increased proliferative drive, and altered gene expression in rat liver produced by the cholangiocarcinogenic agent Furan. Toxicol. Pathol. 38, 230-243.
Hilberg, F., Aguzzi, A., Howells, N., Wagner, E.F., 1993. c-Jun is essential for normal mouse development and hepatogenesis. Nature 365, 179-181.
Hinson, J.A., Roberts, D.W., James, L.P., 2010. Mechanisms of acetaminophen-induced liver necrosis. Handb. Exp. Pharmacol. (196):369-405. doi, 369-405.
Hoffler, U., El-Masri, H.A., Ghanayem, B.I., 2003. Cytochrome P450 2E1 (CYP2E1) is the principal enzyme responsible for urethane metabolism: comparative studies using CYP2E1-null and wild-type mice. J. Pharmacol. Exp. Ther. 305, 557-564.
Hoffler, U., Ghanayem, B.I., 2005. Increased bioaccumulation of urethane in CYP2E1-/- versus CYP2E1+/+ mice. Drug Metab. Dispos. 33, 1144-1150.
Hui L, Zatloukal K, Scheuch H, Stepniak E, Wagner EF. 2008. Proliferation of human HCC cells and chemically induced mouse liver cancers requires JNK1-dependent p21 downregulation. J Clin Invest. 118(12):3943-53.
Iimuro, Y., Bradford, B.U., Yamashina, S., Rusyn, I., Nakagami, M., Enomoto, N., Kono, H., Frey, W., Forman, D., Brenner, D., Thurman, R.G., 2000. The glutathione precursor L-2-oxothiazolidine-4-carboxylic acid protects against liver injury due to chronic enteral ethanol exposure in the rat. Hepatology 31, 391-398.
Jochum, W., Passegué, E., Wagner, E.F., 2001. AP-1 in mouse development and tumorigenesis. Oncogene 20, 2401-2412.
Kadiiska, M.B., Gladen, B.C., Baird, D.D., Germolec, D., Graham, L.B., Parker, C.E., Nyska, A., Wachsman, J.T., Ames, B.N., Basu, S., Brot, N., Fitzgerald, G.A., Floyd, R.A., George, M., Heinecke, J.W., Hatch, G.E., Hensley, K., Lawson, J.A., Marnett, L.J., Morrow, J.D., Murray, D.M., Plastaras, J., Roberts, L.J.,2nd, Rokach, J., Shigenaga, M.K., Sohal, R.S., Sun, J., Tice, R.R., Van Thiel, D.H., Wellner, D., Walter, P.B., Tomer, K.B., Mason, R.P., Barrett, J.C., 2005. Biomarkers of oxidative stress study II: are oxidation products of lipids, proteins, and DNA markers of CCl4 poisoning? Free Radic. Biol. Med. 38, 698-710.
Kedderis, G.L., Carfagna, M.A., Held, S.D., Batra, R., Murphy, J.E., Gargas, M.L., 1993. Kinetic analysis of furan biotransformation by F-344 rats in vivo and in vitro. Toxicology and applied pharmacology 123, 274-282.
Kedderis, G.L., Held, S.D., 1996. Prediction of furan pharmacokinetics from hepatocyte studies: comparison of bioactivation and hepatic dosimetry in rats, mice, and humans. Toxicology and applied pharmacology 140, 124-30.
Kellert, M., Brink, A., Richter, I., Schlatter, J., Lutz, W.K., 2008. Tests for genotoxicity and mutagenicity of furan and its metabolite cis-2-butene-1,4-dial in L5178Y tk+/- mouse lymphoma cells. Mutation research 657, 127-32.
Kim, D., Ghanayem, B.I., 2006. Comparative metabolism and disposition of trichloroethylene in Cyp2e1-/-and wild-type mice. Drug Metab. Dispos. 34, 2020-2027.
Knight B, Yeoh GC, Husk KL, Ly T, Abraham LJ, Yu C, Rhim JA, Fausto N. 2000. Impaired preneoplastic changes and liver tumor formation in tumor necrosis factor receptor type 1 knockout mice. J Exp Med. 192(12):1809-18.
Lee, S.S., Buters, J.T., Pineau, T., Fernandez-Salguero, P., Gonzalez, F.J., 1996. Role of CYP2E1 in the hepatotoxicity of acetaminophen. J. Biol. Chem. 271, 12063-12067.
Letteron, P., Labbe, G., Degott, C., Berson, A., Fromenty, B., Delaforge, M., Larrey, D., Pessayre, D., 1990. Mechanism for the protective effects of silymarin against carbon tetrachloride-induced lipid peroxidation and hepatotoxicity in mice. Evidence that silymarin acts both as an inhibitor of metabolic activation and as a chain-breaking antioxidant. Biochem. Pharmacol. 39, 2027-2034.
Lieber, C.S., 1997. Cytochrome P-4502E1: its physiological and pathological role. Physiol. Rev. 77, 517-544.
Linhart KB, Glassen K, Peccerella T, Waldherr R, Linhart H, Bartsch H, Seitz HK. The generation of carcinogenic etheno-DNA adducts in the liver of patients with nonalcoholic fatty liver disease. Hepatobiliary Surg Nutr. 2015 Apr;4(2):117-23. doi: 10.3978/j.issn.2304-3881.2015.01.14. PMID: 26005678; PMCID: PMC4405412.
Luedde, T., Kaplowitz, N., Schwabe, R.F., 2014. Cell death and cell death responses in liver disease: mechanisms and clinical relevance. Gastroenterology 147, 765-783.e4.
Ma, Q., He, X., 2012. Molecular basis of electrophilic and oxidative defense: promises and perils of Nrf2. Pharmacol. Rev. 64, 1055-1081.
Manibusan, M.K., Odin, M., Eastmond, D.A., 2007. Postulated carbon tetrachloride mode of action: A review. Journal of Environmental Science and Health - Part C Environmental Carcinogenesis and Ecotoxicology Reviews 25, 185-209.
Martinez, M., Mourelle, M., Muriel, P., 1995. Protective effect of colchicine on acute liver damage induced by CCl4. Role of cytochrome P-450. J. Appl. Toxicol. 15, 49-52.
Meek, M,.E., Bucher, J.R., Cohen, S.M., Dellarco, V., Hill, R.N., Lehman-McKeeman, L.D., Longfellow, D.G., Pastoor, T., Seed, J., Patton, D.E. 2003, A Framework for Human Relevance Analysis of Information on Carcinogenic Modes of Action, Critical Reviews in Toxicology, 33:6, 591-653.
Melnick RL, Huff J. 1993. Liver carcinogenesis is not a predicted outcome of chemically induced hepatocyte proliferation. Toxicol Ind Health. 9(3):415-38.
Moser, G.J., Foley, J., Burnett, M., Goldsworthy, T.L., Maronpot, R., 2009. Furan-induced dose–response relationships for liver cytotoxicity, cell proliferation, and tumorigenicity (furan-induced liver tumorigenicity). Experimental and Toxicologic Pathology 61, 101-111.
Mourelle, M., Fraginals, R., Rodriguez, L., Favari, L., Perez-Alvarez, V., 1989. Protective effect of colchiceine against acute liver damage. Life Sci. 45, 891-900.
Mueller S, Peccerella T, Qin H, Glassen K, Waldherr R, Flechtenmacher C, Straub BK, Millonig G, Stickel F, Bruckner T, Bartsch H, Seitz HK. 2018. Carcinogenic Etheno DNA Adducts in Alcoholic Liver Disease: Correlation with Cytochrome P-4502E1 and Fibrosis. Alcohol Clin Exp Res. 42(2):252-259.
Naugler, W.E., Sakurai, T., Kim, S., Maeda, S., Kim, K., Elsharkawy, A.M., Karin, M., 2007. Gender disparity in liver cancer due to sex differences in MyD88-dependent IL-6 production. Science 317, 121-124.
Park, W.J., Kim, S.Y., Kim, Y.R., Park, J.W., 2016. Bortezomib alleviates drug-induced liver injury by regulating CYP2E1 gene transcription. Int. J. Mol. Med. 37, 613-622.
Peccerella T, Arslic-Schmitt T, Mueller S, Linhart KB, Seth D, Bartsch H, Seitz HK. 2018. Chronic Ethanol Consumption and Generation of Etheno-DNA Adducts in Cancer-Prone Tissues. Adv Exp Med Biol. 1032:81-92.
Poungpairoj, P., Whongsiri, P., Suwannasin, S., Khlaiphuengsin, A., Tangkijvanich, P., Boonla, C., 2015. Increased Oxidative Stress and RUNX3 Hypermethylation in Patients with Hepatitis B Virus-Associated Hepatocellular Carcinoma (HCC) and Induction of RUNX3 Hypermethylation by Reactive Oxygen Species in HCC Cells. Asian Pac. J. Cancer. Prev. 16, 5343-5348.
Powley, M.W., Carlson, G.P., 2001. Hepatic and pulmonary microsomal benzene metabolism in CYP2E1 knockout mice. Toxicology 169, 187-194.
Rudolph, D., Yeh, W.-., Wakeham, A., Rudolph, B., Nallainathan, D., Potter, J., Elia, A.J., Mak, T.W., 2000. Severe liver degeneration and lack of NF-κB activation in NEMO/IKK γ- deficient mice. Genes and Development 14, 854-862.
Schrum, L.W., Black, D., Iimuro, Y., Rippe, R.A., Brenner, D.A., Behrns, K.E., 2000. c-Jun does not mediate hepatocyte apoptosis following NFκB inhibition and partial hepatectomy. J. Surg. Res. 88, 142-149.
Seitz HK, Mueller S. 2019. [The role of Cytochrom P4502E1 in Alcoholic Liver Disease and alcohol mediated carcinogenesis]. Z Gastroenterol. 57(1):37-45.
Smith, M.T., Guyton, K.Z., Gibbons, C.F., Fritz, J.M., Portier, C.J., Rusyn, I., DeMarini, D.M., Caldwell, J.C., Kavlock, R.J., Lambert, P., Hecht, S.S., Bucher, J.R., Stewart, B.W., Baan, R., Cogliano, V.J., Straif, K., 2015. Key Characteristics of Carcinogens as a Basis for Organizing Data on Mechanisms of Carcinogenesis. Environ. Health Perspect.
Smith, M.T., Loveridge, N., Wills, E.D., Chayen, J., 1979. The distribution of glutathione in the rat liver lobule. Biochem. J. 182, 103-108.
Sporn, M.B., Liby, K.T., 2012. NRF2 and cancer: the good, the bad and the importance of context. Nat. Rev. Cancer. 12, 564-571.
Song BJ, Abdelmegeed MA, Cho YE, Akbar M, Rhim JS, Song MK, Hardwick JP. 2019. Contributing Roles of CYP2E1 and Other Cytochrome P450 Isoforms in Alcohol-Related Tissue Injury and Carcinogenesis. Adv Exp Med Biol. 1164:73-87.
Takahashi, S., Takahashi, T., Mizobuchi, S., Matsumi, M., Morita, K., Miyazaki, M., Namba, M., Akagi, R., Hirakawa, M., 2002. Increased cytotoxicity of carbon tetrachloride in a human hepatoma cell line overexpressing cytochrome P450 2E1. J. Int. Med. Res. 30, 400-405.
Tanaka, E., Terada, M., Misawa, S., 2000. Cytochrome P450 2E1: its clinical and toxicological role. J. Clin. Pharm. Ther. 25, 165-175.
Tkachev, V.O., Menshchikova, E.B., Zenkov, N.K., 2011. Mechanism of the Nrf2/Keap1/ARE signaling system. Biochemistry (Mosc) 76, 407-422.
Tomasetti, C., Vogelstein, B., 2015. Cancer etiology. Variation in cancer risk among tissues can be explained by the number of stem cell divisions. Science 347, 78-81.
Wang, E., Chen, F., Hu, X., Yuan, Y., 2014. Protective effects of apigenin against furan-induced toxicity in mice. Food Funct. 5, 1804-1812.
Wang, S., Sugamori, K.S., Tung, A., McPherson, J.P., Grant, D.M., 2015. N-Hydroxylation of 4-Aminobiphenyl by CYP2E1 Produces Oxidative Stress in a Mouse Model of Chemically Induced Liver Cancer. Toxicol. Sci.
Wu, D., Cederbaum, A.I., 2008. Development and properties of HepG2 cells that constitutively express CYP2E1. Methods Mol. Biol. 447, 137-150.
Wu, D., Cederbaum, A.I., 2005. Oxidative stress mediated toxicity exerted by ethanol-inducible CYP2E1. Toxicol. Appl. Pharmacol. 207, 70-76.
Wu, D., Cederbaum, A.I., 1996. Ethanol cytotoxicity to a transfected HepG2 cell line expressing human cytochrome P4502E1. J. Biol. Chem. 271, 23914-23919.
Wu, S., Powers, S., Zhu, W., Hannun, Y.A., 2016. Substantial contribution of extrinsic risk factors to cancer development. Nature 529, 43-47.
Yang, L., Wu, D., Wang, X., Cederbaum, A.I., 2011. Depletion of cytosolic or mitochondrial thioredoxin increases CYP2E1-induced oxidative stress via an ASK-1-JNK1 pathway in HepG2 cells. Free Radic. Biol. Med. 51, 185-196.
Younes, M., Siegers, C.P., 1985. The role of iron in the paracetamol- and CCl4-induced lipid peroxidation and hepatotoxicity. Chem. Biol. Interact. 55, 327-334.
Zaher, H., Buters, J.T., Ward, J.M., Bruno, M.K., Lucas, A.M., Stern, S.T., Cohen, S.D., Gonzalez, F.J., 1998. Protection against acetaminophen toxicity in CYP1A2 and CYP2E1 double-null mice. Toxicol. Appl. Pharmacol. 152, 193-199.